dTDP-L-vancosamine (cpd09093) in ModelSEED biochemistry

formula C17H28N3O13P2, charge -1, mass 544.0; SMILES Cc1cn([C@H]2C[C@H](O)[C@@H](COP(=O)([O-])OP(=O)([O-])O[C@@H]3C[C@](C)([NH3+])[C@H](O)[C@H](C)O3)O2)c(=O)[nH]c1=O; InChIKey HRODALWRJULFHW-SWNFMPTGSA-M

Synonyms: dTDP-3-amino-2,3,6-trideoxy-3-C-methyl-beta-L-lyxo-hexopyranose; dTDP-beta-L-vancosamine; thymidine 5'-{3-[3-azaniumyl-2,3,6-trideoxy-3-methyl-beta-L-lyxo-hexopyranosyl] diphosphate}

KEGG C12322; MetaCyc CPD-16436; ChEBI 76839

Consumed in:
- dTDP-L-vancosamine => 2 H+ + dTDP-L-4-oxovancosamine (rxn04479)
- dTDP-L-vancosamine + devancosaminyl-vancomycin <=> H+ + dTDP + Vancomycin (rxn43141, EC 2.4.1.322)
- dTDP-L-vancosamine + Desvancosaminyl-vancomycin <=> H+ + dTDP + Vancomycin (rxn51085)
- dTDP-L-vancosamine + Desvancosaminyl-vancomycin <=> H+ + dTDP + epivancomycin (rxn52179)
- dTDP-L-vancosamine + Chloroorienticin B <=> H+ + dTDP + Chloroeremomycin (rxn52180)